Predicted human protein complexes, hu.MAP 2.0, confidence level 2 of 5 (1 is the highest)

Complex 05335: PHKG1, PHKG2, PHKA1
Complex 05338: RGS3, UACA, CRAT
Complex 05344: AFF1, ELL3, EAF2
Complex 05345: TRNAU1AP, PRPF39
Complex 05359: FOXP1, FOXP2, FOXP4
Complex 05367: RPP30, POP4
Complex 05371: DHX33, USP36
Complex 05387: PSMD10, PSMD11, PSMD14, PSMD13, PSMD12, PSMC4, PSMD7, PSMC5, PSMD4, PSMD2, PSMC2, PSMD8, PSMD9, PAAF1, PSMC3, ADRM1, PSMC1, PSMD6, PSMD3, UCHL5, PSMC6, PSMD1, PSMD5
Complex 05389: CCDC198, GC, POTEKP
Complex 05391: KLHL42, CUL3
Complex 05393: ACTR1B, ACTR10, CAPZA2, ACTR1A, DCTN6, DCTN4, DCTN1, DCTN3, DCTN2, DCTN5
Complex 05399: ELAVL2, ELAVL3, ELAVL1
Complex 05401: PLEKHA3, HAL
Complex 05409: STXBP2, STX19
Complex 05422: PCLAF, PCNA, FEN1
Complex 05426: P4HA2, P4HB, CALR
Complex 05445: RNF214, SMG1
Complex 05447: FTSJ1, WDR6
Complex 05456: STUB1, HSPA4
Complex 05466: NPAS1, ARNT
Complex 05476: YBX3, SSB
Complex 05486: NEFM, INA
Complex 05493: H1-4, H1-0
Complex 05494: CAMK2G, CAMK2B, CAMK2A, CAMK2D
Complex 05500: KRT40, MYH2
Complex 05504: HTRA2, CASP9, BIRC8
Complex 05523: BCCIP, EIF6
Complex 05524: SORD, MDH1
Complex 05527: NXT1, NXF1
Complex 05529: PRKAA1, PRKAA2, PRKAG1
Complex 05536: TBC1D5, VPS26B, VPS26A, VPS29, VPS35
Complex 05555: POLR2A, POLR2J, POLR2C, POLR2B
Complex 05559: PABPC1, PABPC4, PAIP1
Complex 05565: DCAF12L1, DCAF12L2
Complex 05585: WDR48, WDR20
Complex 05590: ZNF524, ADNP
Complex 05602: CTRB1, CTRB2
Complex 05607: RECQL5, POLR2G, RPAP2, GPN3, GPN1
Complex 05609: PPM1A, PPM1B
Complex 05614: IGHMBP2, NELFCD, NELFB, NELFE, NELFA